LtbR regulon
Mycobacterium abscessus ATCC 19977, RegPrecise 3

Biological process: Leucine biosynthesis
Regulator family: IclR
Regulator locus tag: MAB_3295
Regulog: LtbR - Mycobacteriaceae
Regulator type: Transcription factor
Regulation mode: repressor
Size: 3 genes in 2 operons
Method: comparative genomics reconstruction; positions are relative to the first gene's start codon

Regulated operons:
- ltbR. Sites: CGTCTCAATATTTGGAACG at -32 (score 4.6); AGTATCGTTACGTGAGACA at -11 (score 4.3). Genes: ltbR (MAB_3295): Leucine and tryptophan biosynthesis transcriptional regulator LtbR, IclR family.
- leuC-leuD. Sites: TGTCTCACGTAACGATACT at -60 (score 4.3); CGTTCCAAATATTGAGACG at -39 (score 4.6). Genes: leuC (MAB_3294c): 3-isopropylmalate dehydratase large subunit (EC 4.2.1.33); leuD (MAB_3293c): 3-isopropylmalate dehydratase small subunit (EC 4.2.1.33).
